N-acylsphingosine amidohydrolase
KEGG reaction R01494

## Equation
N-Acylsphingosine + H2O <=> Fatty acid + Sphingosine

## Compounds
* H2O (C00001, H2O)
* Fatty acid (C00162, CHO2R)
* N-Acylsphingosine (C00195, C19H36NO3R)
* Sphingosine (C00319, C18H37NO2)

## Substrate-product pairs
* N-Acylsphingosine / Sphingosine (RC00064)
* Fatty acid / N-Acylsphingosine (RC00328)

## Pathways
* Sphingolipid metabolism (map00600)
* Metabolic pathways (map01100)

## Modules
* Sphingosine biosynthesis (M00099)

## Enzymes
* ceramidase (EC 3.5.1.23)

## Orthologs
* alkaline ceramidase (ACER1_2, ASAH3, K01441): human ACER1, ACER2
* acid ceramidase (ASAH1, K12348): human ASAH1
* neutral ceramidase (ASAH2, K12349): human ASAH2; Arabidopsis AT1G07380, AT2G38010, AT5G58980
